Organism: Homo sapiens

Regulation collected from pathway and interaction resources:
AR (Androgen receptor) regulates transcription of [this gene product] [HTRIdb; PMID 20610535]
FOXP3 (Forkhead box protein P3) regulates transcription of [this gene product] [HTRIdb; PMID 20554955]
Binding partners, no direction known: ARL15 [HPRD, SPIKE; PMID 16169070]; SAT1 [HPRD, SPIKE; PMID 16169070]; SURF2 [HPRD, SPIKE; PMID 16169070]

Intercellular roles and location: intracellular, transmembrane

Target: B4GALT3
Identifier: O60512
Protein name: Beta-1,4-galactosyltransferase 3